Ligand: Bmp3
Organism: Mus musculus
Protein name: Bone morphogenetic protein 3

Receptors in cell-cell communication lists:
Acvr2a (Activin receptor type-2A): listed by Baccin 2020, Cain 2020, CellTalkDB, ConnectomeDB2025, NicheNet v1, Skelly 2018; inferred from the human pair; Cytokine; secreted ligand; curators' verdict: correct; PMID 17924656, 20959140
Acvr2b (Activin receptor type-2B): listed by Cain 2020, CellTalkDB, ConnectomeDB2025, LIANA mouse consensus, NicheNet v1, Skelly 2018; PMID 17924656, 22074949
Bmpr2 (Bone morphogenetic protein receptor type-2): listed by Cain 2020, Ding 2016, LIANA mouse consensus, NicheNet v1, Skelly 2018
Acvr1 (Activin receptor type-1): listed by Cain 2020, Ding 2016, NicheNet v1, Skelly 2018
Bmpr1a (Bone morphogenetic protein receptor type-1A): listed by Cain 2020, LIANA mouse consensus, NicheNet v1, Skelly 2018
Bmpr1b (Bone morphogenetic protein receptor type-1B): listed by Cain 2020, LIANA mouse consensus, NicheNet v1, Skelly 2018
Acvr1b+Acvr2a: listed by LIANA mouse consensus